ZBTB7A
Organism: Homo sapiens

Complexes listed under this subunit:
ZBTB7A x2 [PDB; PDB:8e3e, PDB:7eyi, PDB:2nn2, PDB:8e3d, PDB:8h9h, PDB:7n5v]